superpathway of L-threonine biosynthesis

Organisms with evidence: Arabidopsis thaliana
Source: PlantCyc 17.0

Identifier: THRESYN-PWY
Pathway class: L-threonine Biosynthesis
Sub-pathways: L-aspartate biosynthesis; L-threonine biosynthesis; L-homoserine biosynthesis
References: PMID 9636674, 10429206

Summary:
In AraCyc: The gene(s) encoding for the enzymes involved in threonine biosynthesis in Arabidopsis thaliana and other plants have been cloned followed by subsequent enzyme purification and identification of their functions [PMID 009501134] [PMID 9636674] [PMID 10429206]. The computational assignments of enzymes and genes to the pathway remain to be validated. In the meantime, more information on curated enzymes from other species can be obtained by clicking on the unification link for this pathway in MetaCyc (see below).

Reaction steps:
[L-aspartate biosynthesis]
1. oxaloacetate + L-glutamate <=> L-aspartate + 2-oxoglutarate (EC 2.6.1.1; ASPAMINOTRANS-RXN)
   enzyme: aspartate transaminase [Arabidopsis thaliana], encoded by ACS12 (AT5G51690); evidence: PMID 12968022. Note: When recombinantly expressed in E. coli, this enzyme was shown not to have ACS activity.
   enzyme: aspartate transaminase [Arabidopsis thaliana], encoded by ASP2 (AT5G19550); located in cytosol; evidence: PMID 12068109. Note: Two genes, ASP2 and ASP4, encode cytosolic aspartate aminotransferase (AAT). ASP2 encodes the major cytosolic isoform. ASP2 mutants have less than 6% cytosolic AAT activity. One of the ASP2 mutants, aat2-2, shows a reduction of aspartate level in light-grown plants, and a reduction of aspartate-derived asparagine level in dark-grown plants. It supports the model that ASP2 is responsible for synthesizing the bulk of aspartate in the light, which supplies the precursor for asparagine synthesis in the dark. In addition, the aat2-2 mutant has a dramatic decrease in aspartate and asparagine levels in siliques, indicating it is also responsible for aspartate and asparagine synthesis for seed storage.
   enzyme: Aspartate aminotransferase 3, chloroplastic, encoded by AT5G11520
   enzyme: aspartate transaminase [Arabidopsis thaliana], encoded by ASP1 (AT2G30970); located in mitochondrion
   enzyme: aspartate transaminase [Arabidopsis thaliana], encoded by ACS10 (AT1G62960); evidence: PMID 12968022
   enzyme: Aspartate aminotransferase, cytoplasmic isozyme 2, encoded by AT1G62800
   enzyme: aspartate aminotransferase [Megathyrsus maximus], gene not recorded
   enzyme: Bifunctional aspartate aminotransferase and glutamate/aspartate-prephenate aminotransferase [Arabidopsis thaliana], encoded by AT2G22250; located in plastid
   enzyme: aspartate transaminase [Arabidopsis thaliana], encoded by ASP5 (AT4G31990); located in plastid
   enzyme: aspartate transaminase [Panicum miliaceum], encoded by AAT3; located in mitochondrion. Note: Three isoforms of aspartate transaminase were found in Panicum miliaceum. This is the mitochondrial isoform.
   enzyme: aspartate transaminase [Zea mays], encoded by Zm00001d018386; located in plastid stroma; evidence: PMID 23933881, 22186372, 1200976. Note: Likely plastidic, based on sequence. Of 5 members of the maize GOT family, the only isoform found at high levels of protein in mature green leaf lamina at V8 growth stage. It plays a major role in maize photosynthesis, with aspartate accounting for 1/4 of fixed C02 sent to bundle sheath cells for subsequent decarboxylation. The other GOT members include GDQC-108917,GDQC-107064,GDQC-106766, and GDQC-113402, first described by.
[L-homoserine biosynthesis]
2. L-aspartate + ATP => L-aspartyl-4-phosphate + ADP (EC 2.7.2.4; ASPARTATEKIN-RXN)
   enzyme: aspartate kinase [Arabidopsis thaliana], encoded by AT3G02020; evidence: PMID 12602885. Note: Aspartate kinase (AK) is a key enzyme in the biosynthsis of aspartate family amino acids such as lysine, threonine, isoleucine, and methionine. In plants, two types of AK are known: one is sensitive to feedback inhibition by threonine and carries both AK and homoserine dehydrogenase (HSD) activities catalyzing the first and third step of threonine biosynthesis. The other one is monofunctional, sensitive to lysine and synergistically S-adenosylmethionine, and has only AK activity. In Arabidopsis, there are two bifunctional AK/HSD genes and three reported monofunctional AK genes.
   enzyme: aspartate kinase [Arabidopsis thaliana], encoded by AK-HSDH2 (AT4G19710); evidence: PMID 16216875. Note: The Arabidopsis gene AK-HSDH2 was overexpressed in E. coli, purified to homogeneity, and characterized. The enzyme was shown to be bifunctional and to have both aspartate kinase and homoserine dehydrogenase activities.
   enzyme: aspartate kinase [Arabidopsis thaliana], encoded by AK-HSDH1 (AT1G31230); evidence: PMID 16216875. Note: The Arabidopsis gene AK-HSDH1 was overexpressed in E. coli, purified to homogeneity, and characterized. The enzyme was shown to be bifunctional and to have both aspartate kinase and homoserine dehydrogenase activities.
3. L-aspartyl-4-phosphate + NADPH + H+ <=> L-aspartate 4-semialdehyde + phosphate + NADP+ (EC 1.2.1.11; ASPARTATE-SEMIALDEHYDE-DEHYDROGENASE-RXN)
   enzyme: aspartate semialdehyde dehydrogenase [Arabidopsis thaliana], gene not recorded; evidence: PMID 11812229. Note: Aspartate semialdehyde dehydrogenase (ASDH) produces the branch point intermediate between the lysine and threonine/methionine pathways.
4. L-aspartate 4-semialdehyde + NAD(P)H + H+ => L-homoserine + NAD(P)+ (EC 1.1.1.3; HOMOSERDEHYDROG-RXN)
   enzyme: homoserine dehydrogenase [Arabidopsis thaliana], encoded by AK-HSDH2 (AT4G19710); evidence: PMID 16216875. Note: The Arabidopsis gene AK-HSDH2 was overexpressed in E. coli, purified to homogeneity, and characterized. The enzyme was shown to be bifunctional and to have both aspartate kinase and homoserine dehydrogenase activities.
   enzyme: homoserine dehydrogenase [Arabidopsis thaliana], encoded by AK-HSDH1 (AT1G31230); evidence: PMID 16216875. Note: The Arabidopsis gene AK-HSDH1 was overexpressed in E. coli, purified to homogeneity, and characterized. The enzyme was shown to be bifunctional and to have both aspartate kinase and homoserine dehydrogenase activities.
[L-threonine biosynthesis]
5. L-homoserine + ATP => H+ + O-phospho-L-homoserine + ADP (EC 2.7.1.39; HOMOSERKIN-RXN)
   enzyme: homoserine kinase [Arabidopsis thaliana], encoded by HSK (AT2G17265); located in chloroplast; evidence: PMID 10562426. Note: The Arabidopsis homoserine kinase is most likely located in the chloroplast given that the protein has a plastid transit peptide. The protein is encoded by a single gene in the Arabidopsis genome.
6. O-phospho-L-homoserine + H2O => phosphate + L-threonine (EC 4.2.3.1; THRESYN-RXN)
   enzyme: threonine synthase [Arabidopsis thaliana], encoded by MTO2 (AT4G29840); evidence: PMID 16319072, 9748328

Genes (15): ACS12, ASP2, AT5G11520, ASP1, ACS10, AT1G62800, AT2G22250, ASP5, AAT3, Zm00001d018386, AT3G02020, AK-HSDH2, AK-HSDH1, HSK, MTO2
